The apoptotic signaling pathway of microRNA-155 in splenic lymphocytes
Down-regulation of microRNA-155 promotes selenium deficiency-induced apoptosis by tumor necrosis factor receptor superfamily member 1B in the broiler spleen. Ci Liu, et al. Oncotarget. 2017 Aug 29;8(35):58513-58525. PMC5601671, Figure 6

Automatic matches of the figure's words to Homo sapiens gene names (unchecked): TNFRSF1B, BAX, PBC2
